Interleukin-6 receptor complex activation and canonical STAT3 signaling pathway
High Content Imaging Assays for IL-6-Induced STAT3 Pathway Activation in Head and Neck Cancer Cell Lines. Paul A. Johnston, et al. Methods Mol Biol. 2018;1683:229-244. PMC6507410, F1

Interleukin-6 receptor complex activation and canonical STAT3 signaling pathway. Interleukin-6 (IL-6) first engages and binds to IL-6-receptor-α subunit (IL-6Rα, gp80) in the plasma membrane of cells and the IL-6-IL-6Rα complex then recruits the gp130 signaling subunit. The gp130 subunit and its constitutively associated Janus kinases (JAKs) are rapidly activated as indicated by the auto-phosphorylation and activation of the JAK together with phosphorylation of a number of tyrosine residues on gp130 (pYs 767, 814, 905 and 915). Latent STAT3 in the cytoplasm is recruited to specific pY docking sites on the gp130 subunits of IL-6-activated receptor complexes through interactions with the STAT3 SH domain. The associated JAK of the activated IL-6 receptor complex phosphorylates STAT3 at pY705. Reciprocal interactions between SH-2 domains of pSTAT3 monomers and the pY705 residue of another pSTAT3 partner lead to dimerization and translocation to the nucleus. Large protein complexes like activated pSTAT3-Y705 dimers may only enter the nucleus through the nuclear pore complex in a process facilitated by importin α and β proteins. pSTAT3-Y705 dimers interact with importins α5 and α7 and in conjunction with importin β these proteins mediate the entry of pSTAT3-Y705 through the nuclear pore. Inside the nucleus pSTAT3 dimers bind specific DNA response elements in the promoters of target genes to regulate their transcription

Text mining of the figure suggests these Homo sapiens genes: IL6, STAT3, IL6R, IL6ST, LRPPRC, JAK1, JAK2, JAK3, TYK2
